Possible Homo sapiens genes, matched automatically to the figure's text: SSB, ATR, PARP1

Caption: Proposed model of the molecular and cellular responses to new replication stress inhibitors. ATR/CHK1 stabilizes replication forks and prevents their collapse into DSBs. SSBs can be accurately repaired using the undamaged strand as a template, a process involving the PARP enzyme. SSBs are mainly repaired through the homologous recombination (HR) pathway. BRCA is related to the error-free repair of DSBs by HR. ATRi or CHK1i in monotherapy and in combined treatment with PARPi cause genome instability and leads to the synthetic lethality of ovarian cancer cells.
Paper: PARP Inhibition Increases the Reliance on ATR/CHK1 Checkpoint Signaling Leading to Synthetic Lethality—An Alternative Treatment Strategy for Epithelial Ovarian Cancer Cells Independent from HR Effectiveness. Patrycja Gralewska, et al. Int J Mol Sci. 2020 Dec;21(24):9715. PMC7766831, F5
Pathway figure: Proposed model of the molecular and cellular responses to new replication stress inhibitors
